Type: complex
Organism: Homo sapiens

Targets:
- [this complex] up-regulates Chromosome_segregation (phenotype) (indirect). PMID 18007590
- [this complex] up-regulates Spindle_assembly (phenotype) (indirect). PMID 18007590

Regulator: CCAN complex
Identifier: SIGNOR-C365
Members: CENPX, CENPC, ITGB3BP, CENPW, CENPP, CENPU, CENPQ, CENPL, CENPS, CENPI, CENPT, CENPN, CENPK, CENPO, CENPH, CENPM